EC 2.7.1.22: ribosylnicotinamide kinase

Class: Transferases (EC 2.-.-.-) > Transferring phosphorus-containing groups (EC 2.7.-.-) > Phosphotransferases with an alcohol group as acceptor (EC 2.7.1.-)
Reaction catalysed:
- beta-nicotinamide D-riboside + ATP = beta-nicotinamide D-ribonucleotide + ADP + H(+)
Rhea reactions: beta-nicotinamide D-riboside + ATP = beta-nicotinamide D-ribonucleotide + ADP + H(+) (RHEA:14017)
Pathways recorded on its proteins:
- Cofactor biosynthesis; NAD(+) biosynthesis (8)
- Cofactor biosynthesis; NAD(+) biosynthesis [regulation] (4)
- Cofactor biosynthesis; NAD(+) biosynthesis; NAD(+) from nicotinamide D-ribonucleotide (4)

Swiss-Prot proteins (12 in 10 organisms):
- Eremothecium gossypii (strain ATCC 10895 / CBS 109.51 / FGSC 9923 / NRRL Y-1056) (Yeast) (Ashbya gossypii): NRK1 (P62511)
- Escherichia coli (strain K12): nadR (P27278)
- Haemophilus influenzae (strain ATCC 51907 / DSM 11121 / KW20 / Rd): nadR (P44308)
- Homo sapiens (Human): NMRK1 (Q9NWW6), NMRK2 (Q9NPI5)
- Klebsiella pneumoniae: nadR (P47981)
- Mus musculus (Mouse): Nmrk1 (Q91W63), Nmrk2 (Q9D7C9)
- Rattus norvegicus (Rat): Nmrk1 (Q6AY91)
- Saccharomyces cerevisiae (strain ATCC 204508 / S288c) (Baker's yeast): NRK1 (P53915)
- Salmonella typhimurium (strain LT2 / SGSC1412 / ATCC 700720): nadR (P24518)
- Schizosaccharomyces pombe (strain 972 / ATCC 24843) (Fission yeast): nrk1 (Q9C0W1)
